enabled by KDX1 Scer
GO-CAM causal activity model. Organism: Saccharomyces cerevisiae S288C.
Gene products: KDX1

Activities:
1. activity of KDX1 [GO_REF:0000015]
   is causally upstream of or within biological_process [GO_REF:0000015]
2. protein serine/threonine kinase activity, enabled by KDX1 [PMID 20489023]